Pathway: protoheme biosynthesis
Organism: Bordetella pertussis (strain Tohama I / ATCC BAA-589 / NCTC 13251)

Class: Porphyrin-containing compound metabolism

Sub-pathway: protoheme from protoporphyrin-IX
Step 1 of 1: Ferrochelatase, gene hemH (BP2503), UniProt Q7VVX8, EC 4.98.1.1
  heme b + 2 H(+) = protoporphyrin IX + Fe(2+) [RHEA:22584]
  Location: Cytoplasm
  Evidence for the pathway: by sequence model
